The regulation of intestinal iron transport
Molecular mechanisms involved in intestinal iron absorption. Paul Sharp, et al. World J Gastroenterol. 2007 Sep 21;13(35):4716-4724. PMC4611193, Figure 2

The regulation of intestinal iron transport. The duodenal crypt-villus axis represents a differentiation pathway that can be influenced by the dietary and humoral signals that ultimately regulate iron absorption. Immature proliferating cells in the crypt take up transferrin from the circulation via transferrin receptors (TfR). This process is governed by interactions between Hfe, β2microglobulin and TfR. The crypt cells are thus sensitive to the circulating levels and the iron-saturation of Tf. Iron regulatory proteins (IRP) recognise the cellular iron content and regulate iron responsive mRNAs posttranscriptionally. In addition, transcription control of iron metabolism may be exerted by a number of humoral and tissue-derived factors, such as hepcidin or cytokines interacting with their individual specific receptors. Together, these processes set the basal level of iron transporter protein expression in enterocytes as they mature and travel up the villus. Importantly, this basal level of transporter expression can be modified rapidly in mature enterocytes in response to changes in the levels of dietary factors (e.g. the iron content of the diet, other metals etc) and humoral and local tissue mediators (especially hepcidin and pro-inflammatory cytokines). This combination of basal programming in the crypts and fine tuning in villus enterocytes permits tight control of intestinal iron transport.

Automatic matches of the figure's words to Homo sapiens gene names (unchecked): HP, HFE, TF
